Operon: mrp
Organism: Escherichia coli K-12 MG1655
Source: RegulonDB 14.5
Location: 2193059-2194168, reverse strand
Promoter sequences: the transcription start is the capital letter

Genes in order:
1. mrp (b2113): P-loop NTPase family protein Mrp

Transcription units:
- mrp, from promoter mrpp (sigma70), start -35 from mrp, sequence atagtaccaaatgggaaaatgttaagtaagtacttctctatattcttcaggtaaactatcAgctgatggtttatctataca; ends at a mapped terminator. Weak evidence, PMID 2259334.
